MNXR153998: 3-sulfolactaldehyde reductase

Reaction: 2,3-Dihydroxypropane-1-sulfonate (MNXM1092877) + NAD(+) (MNXM8) = Sulpholactaldehyde (MNXM1094124) + NADH (MNXM10)
Not balanced or not checked.

The same reaction in each source database:
- BiGG 3SLAR (3-sulfolactaldehyde reductase): Nicotinamide adenine dinucleotide + 2,3-Dihydroxypropane-1-sulfonate = H+ + Nicotinamide adenine dinucleotide - reduced + Sulpholactaldehyde
